Equation: a medium-chain fatty acyl-CoA + H2O = a medium-chain fatty acid + CoA + H(+)
Left side:
- a medium-chain fatty acyl-CoA [medium-chain fatty acyl-CoA(4−)]: CHEBI:90546; formula C22H31N7O17P3SR, charge -4; SMILES *C(=O)SCCNC(=O)CCNC(=O)[C@H](O)C(C)(C)COP(=O)([O-])OP(=O)([O-])OC[C@H]1O[C@@H](n2cnc3c(N)ncnc32)[C@H](O)[C@@H]1OP(=O)([O-])[O-]
- H2O [water]: CHEBI:15377; formula H2O, charge 0; SMILES O
Right side:
- a medium-chain fatty acid [medium-chain fatty acid anion]: CHEBI:59558; formula CO2R, charge -1; SMILES *C(=O)[O-]
- CoA [coenzyme A(4−)]: CHEBI:57287; formula C21H32N7O16P3S, charge -4; SMILES CC(C)(COP(=O)([O-])OP(=O)([O-])OC[C@H]1O[C@@H](n2cnc3c(N)ncnc32)[C@H](O)[C@@H]1OP(=O)([O-])[O-])[C@@H](O)C(=O)NCCC(=O)NCCS
- H(+) [hydron]: CHEBI:15378; formula H, charge 1; SMILES [H+]
Reaction SMILES (left to right): *C(=O)SCCNC(=O)CCNC(=O)[C@H](O)C(C)(C)COP(=O)([O-])OP(=O)([O-])OC[C@H]1O[C@@H](N2C=NC3=C2N=CN=C3N)[C@H](O)[C@@H]1OP(=O)([O-])[O-].[H]O[H]>>*C(=O)[O-].CC(C)(COP(=O)([O-])OP(=O)([O-])OC[C@H]1O[C@@H](N2C=NC3=C2N=CN=C3N)[C@H](O)[C@@H]1OP(=O)([O-])[O-])[C@@H](O)C(=O)NCCC(=O)NCCS.[H+]
Status: approved, chemically balanced.
Specific form of: a fatty acyl-CoA + H2O = a fatty acid + CoA + H(+) (RHEA:16781)
General form of 11 reaction(s):
- dodecanoyl-CoA + H2O = dodecanoate + CoA + H(+) (RHEA:30135)
- octanoyl-CoA + H2O = octanoate + CoA + H(+) (RHEA:30143)
- decanoyl-CoA + H2O = decanoate + CoA + H(+) (RHEA:40059)
- hexanoyl-CoA + H2O = hexanoate + CoA + H(+) (RHEA:40115)
- 4,8-dimethylnonanoyl-CoA + H2O = 4,8-dimethylnonanoate + CoA + H(+) (RHEA:40223)
- (3E,5Z)-dodecadienoyl-CoA + H2O = (3E,5Z)-dodecadienoate + CoA + H(+) (RHEA:55048)
- 2,6-dimethylheptanoyl-CoA + H2O = 2,6-dimethylheptanoate + CoA + H(+) (RHEA:59952)
- (3Z,5E)-dodecadienoyl-CoA + H2O = (3Z,5E)-dodecadienoate + CoA + H(+) (RHEA:65172)
- (2E)-dodecenoyl-CoA + H2O = (2E)-dodecenoate + CoA + H(+) (RHEA:65212)
- 3-oxododecanoyl-CoA + H2O = 3-oxododecanoate + CoA + H(+) (RHEA:65216)
- 3-hydroxydodecanoyl-CoA + H2O = 3-hydroxydodecanoate + CoA + H(+) (RHEA:65232)

Enzymes curated in Swiss-Prot (5 proteins, 5 organisms):
- Escherichia coli (strain K12): yigI (P0ADP2; experimental; PMID:35876515)
- Escherichia coli O6:H1 (strain CFT073 / ATCC 700928 / UPEC): yigI (P0ADP3; by similarity)
- Salmonella typhi: yigI (P0A1U1; by similarity)
- Salmonella typhimurium (strain LT2 / SGSC1412 / ATCC 700720): yigI (P0A1U0; by similarity)
- Shigella flexneri: yigI (P0ADP4; by similarity)

Enzyme classification: EC 3.1.2.19, ADP-dependent medium-chain-acyl-CoA hydrolase
Gene Ontology function: GO:0052815 medium-chain fatty acyl-CoA hydrolase activity
Cross-references: MetaCyc 3.1.2.19-RXN; Reactome R-HSA-5690043.7; Reactome R-HSA-5690066.5
Rhea entry RHEA:68184.
